Candidate Homo sapiens genes, from OCR of the figure and alias matching: RGL3, MYB, MYC, PRX

Caption: Wound-induced genes involved in plant–insect interactions in arabidopsis WT and lox2 mutants. Foliar gene expression in wounded lox2 mutants, which has a truncated non-functional enzyme, was compared to WT plants. Proteins encoded by early genes (1 h) are shown in blue, whereas later transcript expression (12 h) is depicted in brown. (A). General wound-induced responses found in both genotypes. Jasmonate biosynthesis begins in the chloroplast from 18C membrane lipid-derived precursors, typically α-linolenic acid, to finally form one of the biologically active jasmonates, jasmonoyl-isoleucine (JA-Ile). Numerous genes encoding enzymes in the jasmonate biosynthetic pathway are upregulated in wounded plants. JA-Ile enters the nucleus and forms a bridge between the SCFCOI1 and jasmonate ZIM domain (JAZ) repressors, leading to their degradation through the proteasome. The degradation of JAZ proteins releases MYC2/3/4 transcription factors, leading to jasmonate-responsive gene expression. The abscisic acid (ABA)-PYL6 receptor complex positively interacts with MYC2. Genes encoding JAZ-negative regulators as well as those further metabolizing jasmonic acid (JA) (i.e., JOX, ST2A) to inactive derivatives are also wound-induced. Gibberellin (GA) bound to its receptor GID1 activates a pathway that leads to the proteasome-mediated degradation of negative DELLA growth regulators, such as RGL3. In wounded leaves, the increase in RGL3 expression and genes that encode GA2OX6 and GA2OX8, involved in gibberellin metabolism to inactive products, results in the suppression of plant growth. Numerous genes involved in oxidative stress are wound-induced. For example, the oxidative stress-associated transcription factor RRTF1 and MDAR3, which are part of the Foyer–Halliwell–Asada cycle, a series of interconnected enzymatic reactions to detoxify the reactive oxygen species hydrogen peroxide (H2O2). Wound-induced MYB15 leads to the expression of ELI3/CAD8 and PRX52, which contribute to lignin biosynthesis. TPS04 and CYP82G1 are involved in the biosynthesis of volatiles, such as 4,8,12-trimethyltrideca-1,3,7,11-tetraene (TMTT), that are attractive to natural enemies of the herbivorous insect. TI1 and NATA1 contribute to plant resistance against arthropods, whereas MAPKKK21 is a negative regulator of arthropod resistance. (B). LOX2-specific responses. Wound-induced genes expressed at higher levels in WT compared with lox2 plants. Wound-induced expression of genes that encode LOX2 and MYC2 involved in jasmonate biosynthesis and signaling, respectively, is noted. CORI3 is a cysteine lyase involved in cysteine biosynthesis that produces precursors for ethylene, aliphatic glucosinolates (GSLs) and reduced glutathione (GSH) involved in the Foyer–Halliwell–Asada cycle. Also, the expression of the gene encoding DHAR1 in this pathway is wound-induced. Other cellular antioxidants whose biosynthetic pathway is positively regulated in these plants are anthocyanins. Indirect defenses involved in volatile biosynthesis are wound-induced. An increase the genes that encode proteins involved in antinutritive defenses, such as CLH1, ARGAH2 and TIs, as well as MAPKKK17, an important signaling kinase involved in arthropod resistance, is also seen. Abbreviations: ABA: abscisic acid, AOC: allene oxide cyclase, AOS: allene oxide synthase, DHAR1: dehydroascorbate reductase1, GA: gibberellin, GSH: reduced glutathione, GSL: glucosinolate, GSSG: oxidized glutathione, JA: jasmonic acid, JA-Ile: jasmonoyl-isoleucine, JAZ: jasmonate-Zim domain, JOX: jasmonate oxidase, LOX: lipoxygenase, OPDA: 12-oxo-phytodienoic acid, OPR: oxo-phytodienoate reductase, OPCL: OPC-8-CoA ligase, PUFA: polyunsaturated fatty acid, TF: transcription factor, TMTT: 4,8,12-trimethyltrideca-1,3,7,11-tetraene
Paper: Arabidopsis Transcriptomics Reveals the Role of Lipoxygenase2 (AtLOX2) in Wound-Induced Responses. Diljot Kaur, et al. Int J Mol Sci. 2024 Jun;25(11). PMC11173247, F8
Pathway figure: Wound-induced genes involved in plant–insect interactions in arabidopsis WT and lox2 mutants
